Pathway figure: ZIKV neuropathogenesis associated with alterations in GABA and glutamate
Paper: Alterations in the Components of the GABA–Glutamate System During ZIKV Infection: A Neuroscience Approach. Aura Caterine Rengifo, et al. Int J Mol Sci. 2026 Jun;27(11). PMC13256588, F6

Caption: Mechanism of ZIKV neuropathogenesis associated with alterations in GABA and glutamate. This figure summarizes findings on ZIKV-induced changes in components of the GABAergic and glutamatergic systems in the CNS. The effect on the neurotransmitter synthesis pathway is shown in the graphical abstract. Diagram created in Mind the Graph
